Uncharacterized protein (SSCG_00150, UniProt B5GLC6)

Organism: not recorded

Reactions catalysed:
D-Glyceraldehyde 3-phosphate + L-Arginine <=> L-N2-(2-Carboxyethyl)arginine + Phosphate